An enzyme class
Reactions measured:
- H2O + alpha-D-Fucoside <-> Alcohol + L-Fucose
- H2O + p-Nitrophenyl-alpha-L-fucoside <-> L-Fucose + p-Nitrophenol
- H2O + p-Nitrophenyl-alpha-L-fucopyranoside <-> L-Fucose + p-Nitrophenol
- H2O + 4-Methylumbelliferyl-alpha-L-fucopyranoside <-> L-Fucose + 4-Methylumbelliferone

EC 3.2.1.51, alpha-L-fucosidase (SABIO-RK enzyme)
Other names: alpha-L-fucoside fucohydrolase; alpha-fucosidase
Class: Hydrolases > Glycosidases > Hydrolysing O-glycosyl compounds